Pyridoxal 5'-phosphate salvage in Escherichia coli O6:K15:H31 (strain 536 / UPEC)

Class: Cofactor metabolism

Sub-pathway: pyridoxal 5'-phosphate from pyridoxal
Step 1 of 1: Pyridoxine/pyridoxal/pyridoxamine kinase, gene pdxK (ECP_2442), UniProt Q0TF48, EC 2.7.1.35
  pyridoxal + ATP = pyridoxal 5'-phosphate + ADP + H(+) [RHEA:10224]
  pyridoxine + ATP = pyridoxine 5'-phosphate + ADP + H(+) [RHEA:25108]
  pyridoxamine + ATP = pyridoxamine 5'-phosphate + ADP + H(+) [RHEA:25104]
  Cofactors: Mg(2+)
  Function: B6-vitamer kinase involved in the salvage pathway of pyridoxal 5'-phosphate (PLP). Catalyzes the phosphorylation of pyridoxine (PN), pyridoxal (PL), and pyridoxamine (PM), forming their respective 5'-phosphorylated esters, i.e. PNP, PLP and PMP.
  Evidence for the pathway: by sequence model
Step 1 of 1: Pyridoxal kinase PdxY, gene pdxY (ECP_1581), UniProt Q0THJ1, EC 2.7.1.35
  pyridoxal + ATP = pyridoxal 5'-phosphate + ADP + H(+) [RHEA:10224]
  Cofactors: Mg(2+)
  Function: Pyridoxal kinase involved in the salvage pathway of pyridoxal 5'-phosphate (PLP). Catalyzes the phosphorylation of pyridoxal to PLP.
  Evidence for the pathway: by sequence model

Sub-pathway: pyridoxamine 5'-phosphate from pyridoxamine
Step 1 of 1: Pyridoxine/pyridoxal/pyridoxamine kinase, gene pdxK (ECP_2442), UniProt Q0TF48, EC 2.7.1.35
  pyridoxal + ATP = pyridoxal 5'-phosphate + ADP + H(+) [RHEA:10224]
  pyridoxine + ATP = pyridoxine 5'-phosphate + ADP + H(+) [RHEA:25108]
  pyridoxamine + ATP = pyridoxamine 5'-phosphate + ADP + H(+) [RHEA:25104]
  Cofactors: Mg(2+)
  Evidence for the pathway: by sequence model

Sub-pathway: pyridoxal 5'-phosphate from pyridoxamine 5'-phosphate
Step 1 of 1: Pyridoxine/pyridoxamine 5'-phosphate oxidase, gene pdxH (ECP_1584), UniProt Q0THJ0, EC 1.4.3.5
  pyridoxamine 5'-phosphate + O2 + H2O = pyridoxal 5'-phosphate + H2O2 + NH4(+) [RHEA:15817]
  pyridoxine 5'-phosphate + O2 = pyridoxal 5'-phosphate + H2O2 [RHEA:15149]
  Cofactors: FMN
  Function: Catalyzes the oxidation of either pyridoxine 5'-phosphate (PNP) or pyridoxamine 5'-phosphate (PMP) into pyridoxal 5'-phosphate (PLP).
  Evidence for the pathway: by sequence model

Sub-pathway: pyridoxine 5'-phosphate from pyridoxine
Step 1 of 1: Pyridoxine/pyridoxal/pyridoxamine kinase, gene pdxK (ECP_2442), UniProt Q0TF48, EC 2.7.1.35
  pyridoxal + ATP = pyridoxal 5'-phosphate + ADP + H(+) [RHEA:10224]
  pyridoxine + ATP = pyridoxine 5'-phosphate + ADP + H(+) [RHEA:25108]
  pyridoxamine + ATP = pyridoxamine 5'-phosphate + ADP + H(+) [RHEA:25104]
  Cofactors: Mg(2+)
  Function: B6-vitamer kinase involved in the salvage pathway of pyridoxal 5'-phosphate (PLP). Catalyzes the phosphorylation of pyridoxine (PN), pyridoxal (PL), and pyridoxamine (PM), forming their respective 5'-phosphorylated esters, i.e. PNP, PLP and PMP.
  Evidence for the pathway: by sequence model

Sub-pathway: pyridoxal 5'-phosphate from pyridoxine 5'-phosphate
Step 1 of 1: Pyridoxine/pyridoxamine 5'-phosphate oxidase, gene pdxH (ECP_1584), UniProt Q0THJ0, EC 1.4.3.5
  pyridoxamine 5'-phosphate + O2 + H2O = pyridoxal 5'-phosphate + H2O2 + NH4(+) [RHEA:15817]
  pyridoxine 5'-phosphate + O2 = pyridoxal 5'-phosphate + H2O2 [RHEA:15149]
  Cofactors: FMN
  Function: Catalyzes the oxidation of either pyridoxine 5'-phosphate (PNP) or pyridoxamine 5'-phosphate (PMP) into pyridoxal 5'-phosphate (PLP).
  Evidence for the pathway: by sequence model
